# [Acetyl-CoA carboxylase] phosphate
KEGG compound C01247

## Properties
Formula: C4H7N2O6PR2

## Reactions
[Acetyl-CoA carboxylase] phosphate + H2O <=> [Acetyl-CoA carboxylase] + Orthophosphate (R03273, EC 3.1.3.44)

## Comment
Generic compound in reaction hierarchy

## Cross-references
PubChem: 4468
